ILOCi detected genes from T1D and their maps in 'type I diabetes mellitus' pathway
iLOCi: a SNP interaction prioritization technique for detecting epistasis in genome-wide association studies. Jittima Piriyapongsa, et al. BMC Genomics. 2012;13(Suppl 7):S2-S2. PMC3521387, F9

The iLOCi detected genes from T1D and their maps in 'type I diabetes mellitus' pathway. The KEGG pathway diagram [] shows the mapping of T1D-associated genes identified among 1000 top ranked iLOCi pairs in the 'type I diabetes mellitus' KEGG pathway. The gene families containing the genes previously reported in HuGE Navigator database and the novel disease genes are highlighted in the red boxes and the blue boxes, respectively, with their associated gene names.

Possible Homo sapiens genes, matched automatically to the figure's text: HLA-DQA2, HLA-DQB1, HLA-DRA, INS, PTPRN2, CD28, CPE, CD4, IFNG, PRF1, TNF
